YLR225C (SGD:S000004215)
Organism: Saccharomyces cerevisiae S288C
Type: Gene Ontology causal activity model

Annotated activities:
- YLR225C has no recorded molecular function [GO_REF:0000015]
- YLR225C has no recorded biological process [GO_REF:0000015]
Other statements:
- YLR225C (located in cytoplasm) [PMID 14562095]